Suppressed RNA-Polymerase 1 Pathway Is Associated with Benign Multiple Sclerosis
Suppressed RNA-Polymerase 1 Pathway Is Associated with Benign Multiple Sclerosis. Anat Achiron, et al. PLoS One. 2012;7(10):e46871. PMC3470584, F2

Pathway analysis by Ingenuity software based on BMS 406 related MIG. The relations between the genes were inferred from the relationships known in the scientific literature using data-mining Ingenuity software. Each node represents a gene; red color denotes over-expressed genes; green color denotes down-expressed genes. The colors intensity appears according to the related expression level by fold change. Connections indicate regulatory interactions as follows: arrows = direct activation; dashed arrows = indirect activation.

Automatic matches of the figure's words to Homo sapiens gene names (unchecked): RRN3, MYC, NRCAM, AFF4, POLR1D, NFATC1, CD28, LRPPRC, IFNG, SMARCA4, IKBKE, POLRMT, HPGD, TP53, TRAF6, SMARCA2, THRAP3, CD44, RUNX1, TRAF3IP2, TBX2, RPL35A, DGKA, CAMK4, DLG1, NOL3, ACHE, ATM, GTPBP4, ETS1, DUSP26, ASXL1, GNL3L, CD27, UBB, BICD2, COX17, RAD17, MED14, EEF2, CHST12, ITGA6, DUSP10, SPHK1, TFPI2, RPS6, DYNLL1, NID2, FHL2, FSTL1, CAST, PTPN12, EPHA2, APOL1, TAP2
